Copper
Dicentrarchus labrax, Comparative Toxicogenomics Database, MeSH D003300

Copper results in decreased activity of protein:
- ACHE, CAT (PMID 16828738)
